Bhlhe41 (MGI:MGI:1930704)
GO-CAM causal activity model. Organism: Mus musculus.

Annotated activities:
- Bhlhe41 acts causally upstream of or within negative regulation of transcription by RNA polymerase II [PMID 12175508]
- Bhlhe41 has protein binding; input Myod1 [PMID 17487425]
- Bhlhe41 has transcription corepressor activity [PMID 12175508]
Other statements:
- Bhlhe41 (part of transcription repressor complex) [PMID 12175508]